Possible Homo sapiens genes, matched automatically to the figure's text: ACTA1, ANGPTL4, VDR, TLR3, WNT1, LPL, NUDT7, AGPAT2, MLXIPL, CYBB, GPD2, MGLL, ADIG, MUC13, CPT1B, FABP3, ELOVL6, DBI, TPM2, SLC25A20, HADHB, REN, THRSP, IGFBP5, FGF19, NGF, ACADVL, ACADM, CA3, KNG1, ACAA2, GPD1, PDK4, DGAT2, CPT2

Caption: Network connectivity of differentially regulated genes in the salivary glands of klotho‐deficient mice. Ingenuity Pathway Analysis was applied to genes showing significant dysregulation, with filtering on their relative distance from the mean ratio of the population. The first main pathway that appeared to be differentially expressed was PPAR γ signaling. Genes belonging to this pathway were significantly differentially down‐regulated
Paper: Global analysis of gene expression profiles in the submandibular salivary gland of klotho knockout mice. Sung‐Min Kwon, et al. J Cell Physiol. 2018 Apr;233(4):3282-3294. PMC5765504, F5
Pathway figure: PPARG signaling
